Khdc1b (MGI:MGI:2138477)
Organism: Mus musculus
Type: Gene Ontology causal activity model

Annotated activities:
- Khdc1b has RNA binding [direct assay: PMID 20668163]
- Khdc1b has identical protein binding [direct assay: PMID 20668163]
- Khdc1b acts causally upstream of or within obsolete positive regulation of cysteine-type endopeptidase activity [direct assay: PMID 14657025]
- Khdc1b has protein binding; input Cpeb1 [physical interaction: PMID 20668163]
Other statements:
- Khdc1b (located in cytoplasm) [direct assay: PMID 20668163]